Pathway figure: Impaired Nrf2 activation and antioxidant gene expression in fetal endothelial cells in GDM
Paper: Gestational Diabetes Mellitus Impairs Nrf2-Mediated Adaptive Antioxidant Defenses and Redox Signaling in Fetal Endothelial Cells In Utero. Xinghua Cheng, et al. Diabetes. 2013 Dec;62(12):4088-4097. PMC3837032, F7
Automatic matches of the figure's words to Homo sapiens gene names (unchecked): KEAP1, GSK3B, MAF

Caption: Impaired Nrf2 activation and antioxidant gene expression in fetal endothelial cells in GDM. The Nrf2-Keap1 antioxidant defense pathway is compromised in fetal endothelial cells exposed to maternal diabetes in utero, potentially as a consequence of decreased DJ-1 and increased p-GSK3β expression. Decreased stabilization of Nrf2 by DJ-1 and/or enhanced nuclear export of Nrf2 by p-GSK3β renders cells more vulnerable to a disturbed redox balance. The altered fetal endothelial redox phenotype may predispose offspring of GDM mothers to cardiovascular disease (CVD) and type 2 diabetes in later life.
